# multiple sugar transport system substrate-binding protein
KEGG ortholog K02027
Symbol: ABC.MS.S

[Functional classification]
KEGG Orthology (KO) > Brite Hierarchies > Protein families: signaling and cellular processes > Transporters
Transporters > ABC transporters, prokaryotic type > Saccharide, polyol, and lipid transporters > Putative multiple sugar transporter

[Genes in model organisms]
Escherichia coli K-12 MG1655: ycjN
Mycobacterium tuberculosis H37Rv: Rv2041c, uspC
Synechocystis sp. PCC 6803: slr1865

[Cross-references]
COG: COG1653 COG2182
TC: 3.A.1.1

[References]
Schneider E. ABC transporters catalyzing carbohydrate uptake. Res Microbiol 152:303-10 (2001) doi:10.1016/S0923-2508(01)01201-3
